Impact of Bartonella VirB/VirD4 Type IV Secretion System Effectors on Eukaryotic Host Cells
The Impact of Bartonella VirB/VirD4 Type IV Secretion System Effectors on Eukaryotic Host Cells. Katja Fromm, et al. Front Microbiol. 2021;12:762582. PMC8714903, F2

Bartonella effector protein-mediated subversion of host cellular functions. (A) BepA AMPylates breast cancer anti-estrogen resistance protein 1 (BCAR1) via its filamentation induced by cAMP (FIC) domain and interacts with adenylyl cyclase 7 (AC7) via its Bep intracellular delivery (BID) domain. The AC7-mediated conversion of ATP to cAMP results in inhibition of apoptosis. (B) BepC recruits GEF-H1 via its FIC domain to activate the RhoA pathway. (C) BepE is required for the dissemination within the mammalian host and promotes cell migration. The BID domain of BepE of B. quintana becomes ubiquitinated inside host cells and is degraded by autophagy. (D) BepG or BepF together with BepC induce stress fiber formation resulting in the formation of the invasome. (E) Upregulation of an anti-inflammatory immune response depends on the pY-domain of BepD, which provides a binding platform for the SH2 domain containing proteins c-ABL and STAT3. Due to close proximity, STAT3 becomes phosphorylated by c-ABL and triggers gene expression of IL-10. (F) Bep1 AMPylates the GDP-bound Rac-subfamily of GTPases. (G) Bep2 AMPylates the vimentin intermediate filaments. Dashed arrows indicate currently unknown target proteins, continuous arrows display interactions with confirmed targets. Bartonella effector proteins (Beps) of lineage 4 of are displayed in purple, Beps of lineage 3 Bartonellae are shown in orange.

Text mining of the figure suggests these Homo sapiens genes: BID, STAT3, BCAR1, RHOA
Text mining of the figure suggests these Mus musculus genes: Bid, Stat3, Bcar1, Rhoa
